CCL23 (Homo sapiens): relations recorded in Comparative Toxicogenomics Database
Gene-to-gene relations here were derived automatically, often by joining two papers through a shared chemical. They need not mean that one gene acts on the other.

CCL23 is affected by Arsenic Trioxide [PMID 15761015]; CGP 52608 [PMID 28238834]; all-trans-retinoic acid [PMID 33167477]; benzo[a]pyrene [PMID 27901495]; cadmium atom [PMID 35301059]; cisplatin [PMID 27594783]; medroxyprogesterone acetate [PMID 20843944]; zoledronic acid [PMID 24714768].
CCL23 is in a complex with RORA.